Pathway figure: Biosynthesis of the Tricyclic Aromatic Type II Polyketide Rishirilide: New Potential Third Ring Oxygenation after Three Cyclization Steps
Paper: Biosynthesis of the Tricyclic Aromatic Type II Polyketide Rishirilide: New Potential Third Ring Oxygenation after Three Cyclization Steps. Ahmad Alali, et al. Mol Biotechnol. 2021;63(6):502-514. PMC8093152, F8

Caption: Proposed Biosynthetic pathway of rishirilide B
